# ADORA2A-ADORA3 complex

Organism: Homo sapiens
Source: CORUM
Cell line: HEK-293T cells
Purification: bioluminescence resonance energy transfer
Reference: PMID 32709103

The physiological role of the A2A-A3 receptor heteromer is to provide a differential signaling depending on the pre-coupling to signal transduction components and/or on the concentration of the endogenous agonist. The main feature was that the heteromeric context led to a marked decrease of the signaling originating at A3 receptors. A2A receptor antagonists overrode the blockade, thus allowing A3 receptor-mediated signaling (PMID: 32709103).

Subunits (2):
- ADORA2A (adenosine A2a receptor): Adenosine receptor A2a
- ADORA3 (adenosine A3 receptor): Adenosine receptor A3

Functions: G protein-coupled adenosine receptor signaling pathway; G protein-coupled receptor signaling pathway; G protein-coupled purinergic nucleotide receptor signaling pathway; regulation of cAMP-mediated signaling; ERK1 and ERK2 cascade
